Relations of Homo sapiens PNPO in Recon X, through Pathway Commons
The pairs below are inferred automatically from reactions and complexes. Any citations are for those, not for the pair itself.

PNPO catalyses a step that follows the step catalysed by ADA [PMID 6380540, 12381379, 15016824]; AKR1A1 [PMID 6380540, 12009299, 12669231]; AKR1B1 [PMID 6380540, 12009299, 12669231]; ALDH1A3 [PMID 5498429, 6380540]; ALDH3A1 [PMID 5498429, 6380540]; ALDH3B1 [PMID 5498429, 6380540]; ALDH3B2 [PMID 5498429, 6380540]; ALDOB [PMID 2198022, 2996495, 4052378, 4084320, 6284103, 6298387 and 4 more]; ALDOC [PMID 2198022, 2996495, 4052378, 4084320, 6284103, 6298387 and 4 more]; AMPD1 [PMID 1400401, 2345176, 6380540]; AMPD2 [PMID 1400401, 2345176, 6380540]; AMPD3 [PMID 1400401, 2345176, 6380540]; AOC1 [PMID 2051998, 3111885, 6380540, 8920635, 9119395, 9131641 and 9 more]; AOC2 [PMID 4156831, 6380540, 8255365, 8920635, 9653080, 9924972 and 7 more]; AOC3 [PMID 2051998, 3111885, 4156831, 6380540, 7040832, 8255365 and 18 more]; AOX1 [PMID 6380540, 11306106, 15182361]; CDA [PMID 6380540, 7923172, 8001985, 8422236, 14744791, 15087440]; CFAP410 [PMID 340460, 2115809, 2198022, 2923620, 3338458, 4052378 and 10 more]; CTH [PMID 6380540, 6461656, 10727430, 15189131]; DCTD [PMID 6380540, 7642519, 7685356]; DHFR [PMID 6380540, 11569919, 15182361, 16143537]; DUOX1 [PMID 6380540, 15182361, 15677770, 15972824]; DUOX2 [PMID 6380540, 15182361, 15677770, 15972824]; FTCD [PMID 6380540, 14697341]; GDA [PMID 6380540, 10075721].
PNPO catalyses a step that follows the step catalysed by GMPR [PMID 6380540, 8188226, 12009299]; GMPR2 [PMID 6380540, 8188226, 12009299]; GNPDA1 [PMID 6380540, 9714720]; GNPDA2 [PMID 6380540, 9714720]; GPD1 [PMID 2198022, 4052378, 4084320, 6952783, 7772607, 10214945 and 1 more]; GPD2 [PMID 2198022, 4052378, 4084320, 6952783, 8549872, 10214945 and 1 more]; GPX2 [PMID 6380540, 15182361, 15802613, 17015272, 17015273]; GPX4 [PMID 6380540, 15182361, 15802613, 17015272, 17015273]; HAL [PMID 6380540, 8530107]; HIBCH [PMID 3888072, 6380540]; HMBS [PMID 2875434, 6380540]; HMGCS1 [PMID 1643670, 6380540, 8343533, 15182361, 16087479, 16756494 and 1 more]; HMGCS2 [PMID 1643670, 6380540, 8343533, 15182361, 16087479, 16756494 and 1 more]; IDH1 [PMID 319948, 894284, 3003502, 4436326, 5114531, 6380540]; IDH2 [PMID 319948, 894284, 3003502, 4436326, 5114531, 6380540]; MAOA [PMID 4156831, 6380540, 8255365, 8920635, 9653080, 9924972 and 7 more]; MAOB [PMID 4156831, 6380540, 8255365, 8920635, 9653080, 9924972 and 7 more]; MARK1 [PMID 340460, 2115809, 2198022, 2923620, 3338458, 4052378 and 10 more]; PDXK [PMID 6380540, 10987144, 12824491, 15182361, 15249053]; PFKL [PMID 340460, 2115809, 2198022, 2923620, 3338458, 4052378 and 10 more]; PFKM [PMID 340460, 2115809, 2198022, 2923620, 3338458, 4052378 and 10 more]; PFKP [PMID 340460, 2115809, 2198022, 2923620, 3338458, 4052378 and 10 more]; PRDX6 [PMID 6380540, 9164836, 9665099, 10600166, 10753880, 11013238 and 1 more]; RHBG [PMID 1417776, 6380540, 8595899, 10444453, 11024028, 12920597 and 2 more]; SDS [PMID 6380540, 12361482].
PNPO catalyses a step that follows the step catalysed by SI [PMID 2198022, 4052378, 4084320, 4272358, 6952783, 10214945 and 1 more]; SLC12A1 [PMID 6380540, 7629105, 8640224, 10617769, 12657561, 12739168]; SLC12A4 [PMID 6380540, 8663127, 10187864, 10347194, 10600773, 12657561 and 1 more]; SLC12A6 [PMID 6380540, 8663127, 10187864, 10347194, 10600773, 12657561 and 1 more]; SLC12A7 [PMID 6380540, 8663127, 10187864, 10347194, 10600773, 12657561 and 1 more]; SLC24A2 [PMID 6380540, 9478004, 10484410, 10662833, 11294880, 12379639 and 1 more]; SLC9A1 [PMID 2536298, 2581505, 6380540, 7631746, 8199403, 8595899 and 2 more]; SLC9A2 [PMID 2536298, 2581505, 6380540, 7631746, 8199403, 8595899 and 2 more]; SLC9A3 [PMID 2536298, 2581505, 6380540, 7631746, 8199403, 8595899 and 2 more]; SOD1 [PMID 1332049, 3889846, 6380540, 15182361]; TALDO1 [PMID 2198022, 4052378, 4084320, 4272358, 6952783, 10214945]; TKT [PMID 2198022, 4052378, 4084320, 4272358, 6952783, 10214945]; TKTL2 [PMID 2198022, 4052378, 4084320, 4272358, 6952783, 10214945].
PNPO catalyses a step that precedes the step catalysed by ABTB2 [PMID 1657986, 6380540, 12054464, 15182361]; AKR1A1 [PMID 6380540, 12009299, 12669231]; AKR1B1 [PMID 6380540, 12009299, 12669231]; ALDOB [PMID 2198022, 2996495, 4052378, 4084320, 6284103, 6298387 and 4 more]; ALDOC [PMID 2198022, 2996495, 4052378, 4084320, 6284103, 6298387 and 4 more]; ALPG [PMID 2198022, 3042787, 4052378, 4084320, 6952783, 10214945]; ALPI [PMID 2198022, 3042787, 4052378, 4084320, 6952783, 10214945 and 2 more]; ALPL [PMID 2198022, 3042787, 4052378, 4084320, 6952783, 10214945]; ALPP [PMID 2198022, 3042787, 4052378, 4084320, 6952783, 10214945]; CAT [PMID 1657986, 6380540, 10666617, 12054464, 12824491, 12872997 and 1 more]; CFAP410 [PMID 340460, 2115809, 2198022, 2923620, 3338458, 4052378 and 10 more]; CTPS1 [PMID 6380540]; DCTD [PMID 6380540, 7642519, 7685356]; DHFR [PMID 6380540, 11569919, 15182361, 16143537]; EPX [PMID 6380540, 10464338, 12824491, 15182361]; GLUL [PMID 6380540, 8551033, 9359847, 12824491, 15182361, 16267323 and 1 more]; GNPAT [PMID 2198022, 4052378, 4084320, 6952783, 9459311, 10214945]; GPD1 [PMID 2198022, 4052378, 4084320, 6952783, 7772607, 10214945 and 1 more]; GPX2 [PMID 807573, 3457020, 6380540, 8428933, 12824491, 15182361 and 7 more]; GPX4 [PMID 6380540, 15182361, 15802613, 17015272, 17015273]; HIBCH [PMID 3888072, 6380540]; HMGCS1 [PMID 1643670, 6380540, 8343533, 15182361, 16087479, 16756494 and 1 more]; HMGCS2 [PMID 1643670, 6380540, 8343533, 15182361, 16087479, 16756494 and 1 more]; LGSN [PMID 6380540]; MARK1 [PMID 340460, 2115809, 2198022, 2923620, 3338458, 4052378 and 10 more].
PNPO catalyses a step that precedes the step catalysed by PDXP [PMID 6380540, 8132548, 12824491, 14522954, 15182361]; PFKL [PMID 340460, 2115809, 2198022, 2923620, 3338458, 4052378 and 10 more]; PFKM [PMID 340460, 2115809, 2198022, 2923620, 3338458, 4052378 and 10 more]; PFKP [PMID 340460, 2115809, 2198022, 2923620, 3338458, 4052378 and 10 more]; PRDX6 [PMID 807573, 3457020, 6380540, 8428933, 9164836, 9665099 and 8 more]; RHBG [PMID 1417776, 6380540, 8595899, 10444453, 11024028, 12920597 and 2 more]; SI [PMID 2198022, 4052378, 4084320, 4272358, 6952783, 10214945 and 1 more]; SLC12A1 [PMID 6380540, 7629105, 8640224, 10617769, 12657561, 12739168]; SLC12A4 [PMID 6380540, 8663127, 10187864, 10347194, 10600773, 12657561 and 1 more]; SLC12A6 [PMID 6380540, 8663127, 10187864, 10347194, 10600773, 12657561 and 1 more]; SLC12A7 [PMID 6380540, 8663127, 10187864, 10347194, 10600773, 12657561 and 1 more]; SLC24A2 [PMID 6380540, 9478004, 10484410, 10662833, 11294880, 12379639 and 1 more]; SLC9A1 [PMID 2536298, 2581505, 6380540, 7631746, 8199403, 8595899 and 2 more]; SLC9A2 [PMID 2536298, 2581505, 6380540, 7631746, 8199403, 8595899 and 2 more]; SLC9A3 [PMID 2536298, 2581505, 6380540, 7631746, 8199403, 8595899 and 2 more]; TALDO1 [PMID 2198022, 4052378, 4084320, 4272358, 6952783, 10214945]; TKT [PMID 2198022, 4052378, 4084320, 4272358, 6952783, 10214945]; TKTL2 [PMID 2198022, 4052378, 4084320, 4272358, 6952783, 10214945].
PNPO controls consumption of D-erythrose 4-phosphate(2-) [PMID 2198022, 4052378, 4084320, 6952783, 10214945]; ammonium [PMID 6380540]; glycerone phosphate(2-) [PMID 2198022, 4052378, 4084320, 6952783, 10214945]; hydrogen peroxide [PMID 6380540, 15182361]; pyridoxal 5'-phosphate(2-) [PMID 6380540, 15182361]; pyridoxamine 5'-phosphate(1-) [PMID 6380540, 12824491]; pyridoxine 5'-phosphate(2-) [PMID 6380540, 12824491, 15182361]; sedoheptulose 1,7-bisphosphate(4-) [PMID 2198022, 4052378, 4084320, 4272358, 6952783, 10214945]; sedoheptulose 7-phosphate(2-) [PMID 4084320, 4272358].
PNPO controls production of D-erythrose 4-phosphate(2-) [PMID 2198022, 4052378, 4084320, 6952783, 10214945]; ammonium [PMID 6380540, 12824491, 15182361]; glycerone phosphate(2-) [PMID 2198022, 4052378, 4084320, 6952783, 10214945]; hydrogen peroxide [PMID 6380540, 12824491, 15182361]; pyridoxal 5'-phosphate(2-) [PMID 6380540, 12824491, 15182361]; pyridoxamine 5'-phosphate(1-) [PMID 6380540]; pyridoxine 5'-phosphate(2-) [PMID 6380540, 15182361]; sedoheptulose 1,7-bisphosphate(4-) [PMID 2198022, 4052378, 4084320, 4272358, 6952783, 10214945]; sedoheptulose 7-phosphate(2-) [PMID 4084320, 4272358].